disintegrin and metalloproteinase domain-containing protein 17
KEGG ortholog K06059
Symbol: ADAM17, TACE, CD156b
EC: 3.4.24.86

Pathways:
- Efferocytosis (map04148)
- Notch signaling pathway (map04330)
- TNF signaling pathway (map04668)
- Alzheimer disease (map05010)
- Epithelial cell signaling in Helicobacter pylori infection (map05120)
- Coronavirus disease - COVID-19 (map05171)

Diseases:
- Hypotrichosis (H00786)
- Neonatal inflammatory skin and bowel disease (H02467)

Functional classification:
- KEGG Orthology (KO) > Brite Hierarchies > Protein families: metabolism > Peptidases and inhibitors
- KEGG Orthology (KO) > Brite Hierarchies > Protein families: signaling and cellular processes > CD molecules
- Enzymes > 3. Hydrolases > 3.4  Acting on peptide bonds (peptidases) > 3.4.24  Metalloendopeptidases > 3.4.24.86  ADAM 17 endopeptidase
- Peptidases and inhibitors > Metallo peptidases > Family M12: astacin/adamalysin family
- CD molecules > Proteins

Genes in model organisms:
- Homo sapiens (human): ADAM17
- Mus musculus (house mouse): Adam17
- Drosophila melanogaster (fruit fly): Tace
- Caenorhabditis elegans (nematode): adm-4
- Rattus norvegicus (rat): Adam17
- Danio rerio (zebrafish): adam17a, adam17b

References:
- Moss ML et al. Cloning of a disintegrin metalloproteinase that processes precursor tumour-necrosis factor-alpha. Nature 385:733-6 (1997) PMID:9034191
- Thathiah A et al. Tumor necrosis factor-alpha converting enzyme/ADAM 17 mediates MUC1 shedding. J Biol Chem 278:3386-94 (2003) doi:10.1074/jbc.M208326200
